UBE2O: innate immunity interactions
Curated in InnateDB. Organism: Homo sapiens.

ZFP41 interacts with UBE2O (physical association). anti tag coimmunoprecipitation, epithelial cell, embryonic kidney cell line, PMID 26186194
ZNF707 interacts with UBE2O (physical association). anti tag coimmunoprecipitation, epithelial cell, embryonic kidney cell line, PMID 26186194